Caption: The key enzymes in the branched‐chain amino acid synthesis pathway and their inhibitors. (a) The two parallel biosynthesis pathways of valine, leucine and isoleucine in plants. (b) Molecular structure of inhibitors targeting AHAS, KARI and DHAD, respectively
Paper: De Novo Design and Synthesis of Novel Benzoxazinone Derivatives Targeting Dihydroxyacid Dehydratase. Bo He, et al. Plant Biotechnol J. 2026 Feb;24(2). PMC12906841, F1
Pathway figure: Key enzymes in the branched‐chain amino acid synthesis pathway and their inhibitors
